A drug

Properties
- Formula: C17H14O3
- Exact mass: 266.0943
- Mol weight: 266.29

Efficacy
- Anti-inflammatory

Class
- Anti-inflammatory
- DG01504  Nonsteroidal anti-inflammatory drug (NSAID)
- DG01908  Anti-inflammatory drug, propionic acid derivatives

The drug described above: Furaprofen (USAN/INN)
KEGG drug D04273

Classification
- Drug groups > Anti-inflammatory > DG01504  Nonsteroidal anti-inflammatory drug (NSAID) > DG01908  Anti-inflammatory drug, propionic acid derivatives

Cross-references
- CAS: 67700-30-5
- PubChem: 47206207
- LigandBox: D04273
- NIKKAJI: J334.636F
